# Felvizumab (USAN/INN)
KEGG drug D04136

[Properties]
- Type: Monoclonal antibody

[Efficacy]
- Antiviral, Anti-RS virus humanized antibody

[Targets]
- RSV F protein

[Classification]
- Antimicrobials > Antivirals > Entry, fusion or uncoating inhibitor > RSV F protein

[Cross-references]
- CAS: 167747-20-8
- PubChem: 47206083
